Olfr1196 (MGI:MGI:3031030)
GO-CAM causal activity model. Organism: Mus musculus.

Annotated activities:
- Or4a66 acts causally upstream of or within sensory perception of smell [PMID 14611657]
- Or4a66 acts causally upstream of or within G protein-coupled receptor signaling pathway [PMID 14611657]
- Or4a66 has olfactory receptor activity [PMID 14611657]
Other statements:
- Or4a66 (located in membrane) [PMID 14611657]